# CAZyme families acting on beta-glucan;beta-mannan

Family to substrate map curated by dbCAN from CAZy.

CBM88: Binding to terminal galactose in galactoxyloglucan and galactomannan; acts on galactoxyloglucan and galactomannan